Reaction: adenosine [side 1] = adenosine [side 2]
Mass and charge balanced. Transport between compartments.

The same reaction in each source database:
- BiGG: Adenosine [cytosol] = Adenosine [extracellular]
- BiGG: Adenosine [periplasm] = Adenosine [extracellular]
- BiGG: Adenosine [cytosol] = Adenosine [lysosome]
- BiGG: Adenosine [mitochondrion] = Adenosine [cytosol]
- BiGG: Adenosine [model boundary] = Adenosine [extracellular]
- Rhea: adenosine(in) = adenosine(out)
- SABIO-RK: Adenosine [inside] <=> Adenosine [outside]
- ModelSEED: Adenosine [inside] = Adenosine [outside]
- ModelSEED: Adenosine [outside] = Adenosine [inside]
- VMH: Adenosine [extracellular] => Adenosine [cytosol]
- VMH: Adenosine [extracellular] => Adenosine [periplasm]
- VMH: Adenosine [lysosome] => Adenosine [cytosol]
- VMH: Adenosine [cytosol] => Adenosine [mitochondrion]

Names: Adenosine facilated transport in cytosol; Adenosine transport via diffusion (extracellular to periplasm); Adenosine facilated transport from lysosome; Equilibrative nucleoside transporter, mitochondrial; Adenosine exchange; adenosine transport via diffusion (extracellular to periplasm); ADNtex; EX_adn_e; Equilibrative nucleoside transporter; adenosine transport via diffusion; TRANS-RXNAVI-26458.ce.brachyexp.ADENOSINE_ADENOSINE; TR_met108_c_g; R_ADNtm

Source identifiers: BiGG ADNt, BiGG ADNtex, BiGG ADNtl, BiGG ADNtm, BiGG EX_adn_e, Rhea 75343, SABIO-RK 14419, ModelSEED rxn08069, ModelSEED rxn11000, ModelSEED rxn32952, ModelSEED rxn34481, VMH ADNt, VMH ADNtex, VMH ADNtl, VMH ADNtm
MetaNetX MNXR190593
